# pyruvate:carbon-dioxide ligase (ADP-forming)
KEGG reaction R00344

Equation
ATP + Pyruvate + HCO3- <=> ADP + Orthophosphate + Oxaloacetate

Compounds
  ATP (C00002, C10H16N5O13P3)
  ADP (C00008, C10H15N5O10P2)
  Orthophosphate (C00009, H3PO4)
  Pyruvate (C00022, C3H4O3)
  Oxaloacetate (C00036, C4H4O5)
  HCO3- (C00288, HCO3)

Substrate-product pairs
  ATP / ADP (RC00002)
  Pyruvate / Oxaloacetate (RC00040)
  Oxaloacetate / HCO3- (RC00367)

Pathways
  Citrate cycle (TCA cycle) (map00020)
  Pyruvate metabolism (map00620)
  Other carbon fixation pathways (map00720)
  Metabolic pathways (map01100)
  Microbial metabolism in diverse environments (map01120)
  Carbon metabolism (map01200)
  Biosynthesis of amino acids (map01230)

Modules
  Reductive citrate cycle (Arnon-Buchanan cycle) (M00173)
  Incomplete reductive citrate cycle, acetyl-CoA => oxoglutarate (M00620)

Enzymes
  pyruvate carboxylase (EC 6.4.1.1)

Orthologs
  pyruvate carboxylase (PC, pyc, K01958): human PC; budding yeast PYC2, PYC1
  pyruvate carboxylase subunit A (pycA, K01959)
  pyruvate carboxylase subunit B (pycB, K01960)

Comment
  intermediate (carboxybiotin-[enzyme])

Cross-references
  RHEA: 20847
